Transcription factor: KLF2 (KLF transcription factor 2)
Species: Homo sapiens
Database: CollecTRI
Content: signed transcription factor to target gene interactions collected from curated and text-mined resources

Activated targets (15):
- CCR5 (C-C motif chemokine receptor 5): ExTRI, TRRUST; PMID 22988032
- CDKN1A (cyclin dependent kinase inhibitor 1A): ExTRI, TRRUST; PMID 15361832
- DPP7 (dipeptidyl peptidase 7): ExTRI, GEREDB, NTNU curated; PMID 18555530
- HBB (hemoglobin subunit beta): ExTRI, GEREDB; PMID 21610079, 7565748
- HBE1 (hemoglobin subunit epsilon 1): GEREDB, SIGNOR; PMID 15947087
- HMOX1 (heme oxygenase 1): GEREDB; PMID 18467642
- KDR (kinase insert domain receptor): GEREDB; PMID 19244281
- KPNA2 (karyopherin subunit alpha 2): ExTRI, NTNU curated; PMID 21664354
- NFE2L2 (NFE2 like bZIP transcription factor 2): GEREDB; PMID 18467642
- NOS3 (nitric oxide synthase 3): ExTRI, GOA, TRRUST; PMID 15718498, 15834135, 16043642, 18218985, 20551324, 22178876, 22987017
- NPNT (nephronectin): SIGNOR; PMID 23612709
- NQO1 (NAD(P)H quinone dehydrogenase 1): GEREDB; PMID 18467642
- RELN (reelin): ExTRI, SIGNOR, TFactS; PMID 21530336
- S1PR1 (sphingosine-1-phosphate receptor 1): ExTRI, GEREDB, IntAct; PMID 16855590, 17101733, 17548599, 19592277, 21160050
- THBD (thrombomodulin): ExTRI, SIGNOR, TRRUST; PMID 15718498, 16043642, 17244683, 19661484, 20947822

Repressed targets (15):
- EDN1 (endothelin 1): ExTRI, GEREDB; PMID 16049344, 20628425
- VEGFA (vascular endothelial growth factor A): GOA; PMID 26299712
- FABP5 (fatty acid binding protein 5): GEREDB, TRRUST; PMID 20424164
- IFNG (interferon gamma): GEREDB; PMID 20440076
- IL4 (interleukin 4): GEREDB; PMID 19604488
- THBS1 (thrombospondin 1): GEREDB; PMID 17194892
- SELE (selectin E): GEREDB; PMID 18292233
- WEE1 (WEE1 G2 checkpoint kinase): ExTRI, GEREDB, TRRUST; PMID 15735666, 21382345
- CXCR4 (C-X-C motif chemokine receptor 4): ExTRI, GEREDB, TRRUST; PMID 19671192
- SERPINE1 (serpin family E member 1): ExTRI, GEREDB; PMID 15718498, 17194892, 23723375
- MYC (MYC proto-oncogene, bHLH transcription factor): ExTRI, NTNU curated; PMID 11477405
- TGFB1 (transforming growth factor beta 1): GEREDB; PMID 17194892
- HIF1A (hypoxia inducible factor 1 subunit alpha): ExTRI, GEREDB, NTNU curated; PMID 19491109
- PPARG (peroxisome proliferator activated receptor gamma): ExTRI, NTNU curated, SIGNOR, TRRUST; PMID 12426306, 20693579
- F3 (coagulation factor III, tissue factor): GEREDB; PMID 15718498

Targets with no sign in the literature, counted as activated by default (37):
- ACE (angiotensin I converting enzyme): GEREDB; PMID 16049344
- ADM (adrenomedullin): GEREDB; PMID 16049344
- CCN3 (cellular communication network factor 3): ExTRI; PMID 21063504
- CCR7 (C-C motif chemokine receptor 7): TRRUST; PMID 20146713
- CD36 (CD36 molecule (CD36 blood group)): ExTRI; PMID 23861552
- CDH1 (cadherin 1): ExTRI; PMID 23890107
- CEBPA (CCAAT enhancer binding protein alpha): ExTRI, NTNU curated; PMID 18391014
- DLK1 (delta like non-canonical Notch ligand 1): ExTRI; PMID 16101293
- FOXP3 (forkhead box P3): IntAct; PMID 24979767
- GAST (gastrin): ExTRI; PMID 14670968
- GATA4 (GATA binding protein 4): ExTRI; PMID 23457456
- GJA4 (gap junction protein alpha 4): ExTRI; PMID 22659288
- GPS2 (G protein pathway suppressor 2): ExTRI; PMID 11217081
- HBD (hemoglobin subunit delta): ExTRI; PMID 23872310
- HBG1 (hemoglobin subunit gamma 1): ExTRI; PMID 16023392, 21610079
- HDC (histidine decarboxylase): ExTRI; PMID 14670968, 16357063
- IL2 (interleukin 2): CytReg, ExTRI, TRRUST; PMID 16116194
- IL2RA (interleukin 2 receptor subunit alpha): ExTRI; PMID 19602726
- IL7 (interleukin 7): ExTRI; PMID 14565932
- ITGAD (integrin subunit alpha D): ExTRI; PMID 15561714
- KLF2 (KLF transcription factor 2): ExTRI; PMID 14670968, 19696221, 23723375
- MAGEE1 (MAGE family member E1): ExTRI; PMID 15735666
- MAP2K5 (mitogen-activated protein kinase kinase 5): ExTRI; PMID 16166637
- MAPK7 (mitogen-activated protein kinase 7): ExTRI; PMID 20628425
- MCL1 (MCL1 apoptosis regulator, BCL2 family member): ExTRI; PMID 15718498, 18599869
- MEF2A (myocyte enhancer factor 2A): ExTRI; PMID 19696221
- ODC1 (ornithine decarboxylase 1): ExTRI; PMID 12297499
- PLA2G4A (phospholipase A2 group IVA): ExTRI; PMID 15540987
- SELL (selectin L): ExTRI, TRRUST; PMID 17548599, 19136962, 20146713, 21160050, 21382345, 23133314
- SERPINH1 (serpin family H member 1): GEREDB; PMID 12235161
- SHC1 (SHC adaptor protein 1): ExTRI; PMID 19696221
- TBX5 (T-box transcription factor 5): ExTRI; PMID 23457456
- TCL1A (TCL1 family AKT coactivator A): ExTRI; PMID 22608532
- TNF (tumor necrosis factor): ExTRI; PMID 17244683
- TP53 (tumor protein p53): ExTRI; PMID 20947822
- UGDH (UDP-glucose 6-dehydrogenase): ExTRI; PMID 23457456
- VAV1 (vav guanine nucleotide exchange factor 1): ExTRI; PMID 11750135
